Vanadium Compounds
Rattus norvegicus, Comparative Toxicogenomics Database, MeSH D017968

Vanadium Compounds results in increased expression of mRNA:
- Fndc3a, Icam1, Il1b, Nos2, Timp1 (PMID 11114790)
